Isopentenyl diphosphate biosynthesis via DXP pathway in Maridesulfovibrio salexigens (strain ATCC 14822 / DSM 2638 / NCIMB 8403 / VKM B-1763) (Desulfovibrio salexigens)

Class: Isoprenoid biosynthesis

Sub-pathway: isopentenyl diphosphate from 1-deoxy-D-xylulose 5-phosphate
Step 5 of 6: 4-hydroxy-3-methylbut-2-en-1-yl diphosphate synthase (flavodoxin), gene ispG (Desal_0734), UniProt C6BYK9, EC 1.17.7.3
  (2E)-4-hydroxy-3-methylbut-2-enyl diphosphate + oxidized [flavodoxin] + H2O + 2 H(+) = 2-C-methyl-D-erythritol 2,4-cyclic diphosphate + reduced [flavodoxin] [RHEA:43604]
  Cofactors: [4Fe-4S] cluster
  Function: Converts 2C-methyl-D-erythritol 2,4-cyclodiphosphate (ME-2,4cPP) into 1-hydroxy-2-methyl-2-(E)-butenyl 4-diphosphate.
  Evidence for the pathway: by sequence model
